Reaction: 1-Chloro-2,4-dinitrobenzene + Glutathione monoethyl ester <-> HCl + S-(2,4-Dinitrobenzyl)glutathione monoethyl ester (SABIO-RK)

Crithidia fasciculata:
  1-Chloro-2,4-dinitrobenzene + Glutathione monoethyl ester => HCl + S-(2,4-Dinitrobenzyl)glutathione monoethyl ester; pH 6.5, 25 °C; Km(Glutathione monoethyl ester) 0.0061 ± 0.00059 M, Vmax 9.833e-12 ± 3.333e-13 mol/s, kcat 17.4 s^-1, concentration(1-Chloro-2,4-dinitrobenzene) 0.0004 M, kcat/Km(Glutathione monoethyl ester) 3000 M^-1 s^-1